Gene cluster studied by experiment.
Organism: Lactococcus lactis
Genome: CP001834.1, 2317224-2332669
Loci: LLKF_2259-LLKF_2269
Evidence: microarray
PMID: 23530958

Genes in order:

LLKF_2259 (sucP), 1-1446 (-): CAZyme, GH13_18
LLKF_2260, 1533-2360 (-): transporter, TC 3.A.1.1.28
LLKF_2261, 2373-3242 (-): transporter, TC 3.A.1.1.28
LLKF_2262, 3343-4587 (-): transporter, TC 3.A.1.1.28
LLKF_2263, 4737-5606 (+): transcription factor, HTH_AraC,HTH_AraC,DBD-SUPERFAMILY + 0035607,DBD-SUPERFAMILY + 0035607
LLKF_2264 (purH), 5678-7222 (-): phosphoribosylaminoimidazolecarboxamide formyltransferase/IMP cyclohydrolase
LLKF_2265 (galT), 7347-8831 (-): Galactose 1-phosphate uridylyltransferase
LLKF_2266 (galK), 8828-10018 (-): Galactokinase
LLKF_2267 (aga), 10015-12231 (-): CAZyme, GH36
LLKF_2268 (galR), 12362-13399 (-): transcription factor, LacI,DBD-SUPERFAMILY + 0044558
LLKF_2269 (fbp), 13524-15446 (-): Fructose 1,6-bisphosphatase

Together, these records describe melibiose degradation locus of Lactococcus lactis (PUL0584).